Caption: MicroRNA-mediated metabolism. The figure shows aspects of microRNA-mediated glucose and glutamine metabolism in cancer. Black arrows show the catabolic and anabolic processing of metabolites. The larger black arrows represent pathways that are upregulated in HCC, and the broken arrows signify that metabolic intermediates are not shown. MicroRNAs in blue are downregulated in HCC, and those in orange are upregulated. MicroRNA-mediated regulations are shown in red for inhibition and green for activation. The broken arrows represent mechanisms in which the microRNA does not directly target an enzyme within the specified metabolic pathway. The question marks next to some of the miR-155 regulations indicate mechanisms that are yet to be elucidated. GLUT, glucose transporter; MCT4, monocarboxylate transporter 4; G6PD, glucose-6-phosphate dehydrogenase; TKT, transketolase.
Paper: Regulation of Glucose Metabolism in Hepatocarcinogenesis by MicroRNAs. Ryan K. Reyes, et al. Gene Expr. ;16(2):85-92. PMC4281965, F1
Pathway figure: MicroRNA-mediated metabolism
